Pathway figure: Schematic overview of bone cells and extracellular matrix components involved in regulating bone homeostasis
Paper: New Insights Into Monogenic Causes of Osteoporosis. Riikka E. Mäkitie, et al. Front Endocrinol (Lausanne). 2019;10:70. PMC6397842, Figure 2
Candidate Homo sapiens genes, from OCR of the figure and alias matching: SOST, DKK1, XYLT2, AN, SPARC, PLS3

Caption: Schematic overview of bone cells and extracellular matrix components involved in regulating bone homeostasis. Receptor activator of nuclear factor kappa-B ligand (RANKL) binds to its conjugate receptor RANK on osteoclast cell surface to stimulate osteoclast differentiation and activity. Osteoprotegerin (OPG) inhibits RANK/RANKL-binding to inhibit bone resorption. WNT signaling pathway stimulates osteoblast function and bone formation. Sclerostin (SOST) and dickkopfs (DKK1), produced by the osteocytes, are two WNT antagonists that promote osteoclasts differentiation. Osteonectin, produced by the osteoblasts, binds calcium, hydroxyapatite and collagen type I and thus regulates bone mineralization. Plastin-3 (PLS3), expressed by the osteocytes, may also be involved in the mineralization of the extracellular matrix but its role in osteoprogenitors and other bone cells is yet to be confirmed.
